Inositol phosphorylceramide, ceramide-1 (24C), yeast-specific (cpd15243) in ModelSEED biochemistry

formula C48H95NO11P, charge -1, mass 892.0

BiGG ipc124_SC

Formed in:
- 0.01 1-Phosphatidyl-myo-inositol + Ceramide-1 Sphinganine:n-C24:0) <=> 0.01 1,2-Diacylglycerol, yeast-specific + 0.01 Inositol phosphorylceramide, ceramide-1 (24C), yeast-specific (rxn09599)
Consumed in:
- GDP-mannose + 0.01 Inositol phosphorylceramide, ceramide-1 (24C), yeast-specific <=> GDP + H+ + 0.01 mannose-inositol phosphorylceramide, ceramide-1 (24C), yeast-specific (rxn09587)
- H2O + 0.01 Inositol phosphorylceramide, ceramide-1 (24C), yeast-specific <=> H+ + Inositol 1-phosphate + Ceramide-1 Sphinganine:n-C24:0) (rxn13326)